Transcription factor: SALL3 (spalt like transcription factor 3)
Species: Homo sapiens
Database: OmniPath curated transcription factor targets

Targets, with the resources that list them (2):
- DNMT3A (DNA methyltransferase 3 alpha): CollecTRI, DoRothEA, TRRUST; PMID 19139273
- HDAC9 (histone deacetylase 9): CollecTRI, DoRothEA, TRRUST; PMID 18332107
